MNXR182663: RXN-7904.c.chlamyexp.OLEATE-CPD_STEAROYL-COA

Reaction: octadecanoyl-CoA (MNXM1104352) + diphosphate (MNXM11) + AMP (MNXM728294) = (9Z)-octadecenoate (MNXM1364393) + ATP (MNXM3) + CoA (MNXM727276)
Not balanced or not checked.
EC numbers: 6.2.1.3 (long-chain-fatty-acid--CoA ligase)

The same reaction in each source database:
- ModelSEED rxn38977 (RXN-7904.c.chlamyexp.OLEATE-CPD_STEAROYL-COA): ATP + CoA + H+ + Oleate = PPi + AMP + strcoa
- ModelSEED rxn38980 (RXN-7904.d.chlamyexp.OLEATE-CPD_STEAROYL-COA): ATP + CoA + H+ + Oleate = PPi + AMP + strcoa
